A human disease entry

## Drugs
  Ursodiol
  Obeticholic acid
  Elafibranor
  Seladelpar lysine

The disease described above: Primary biliary cholangitis
KEGG disease H01467
Also called: Primary biliary cirrhosis
Category: Digestive system disease

Primary biliary cholangitis (PBC), formerly known as primary biliary cirrhosis, is a chronic, progressive cholestatic liver disease characterised by destruction of small intrahepatic bile ducts, eventually leading to fibrosis and potential cirrhosis. Patients are usually middle-aged women and presents in the fifth or sixth decade of life. The most common symptoms are pruritus. It is not clear what causes PBC. It may be relate to problems in the autoimmune mechanism. The increased risk of genetic predisposition and environmental factors (infectious or toxic agents) trigger the disease. Ursodeoxycholic acid is currently the only medicine approved for the treatment of the disease.

## Classification
  Human diseases in ICD-11 classification > 13 Diseases of the digestive system > Diseases of liver > DB96  Autoimmune liver disease

## Cross-references
  ICD-11: DB96.1
  MeSH: D008105
  OMIM: 109720

## References
  Tsuneyama K et al. Primary Biliary Cholangitis: Its Pathological Characteristics and Immunopathological Mechanisms. J Med Invest 64:7-13 (2017) doi:10.2152/jmi.64.7
  Webb GJ et al. The immunogenetics of primary biliary cirrhosis: A comprehensive review. J Autoimmun 64:42-52 (2015) doi:10.1016/j.jaut.2015.07.004
  Hirschfield GM et al. Primary biliary cirrhosis associated with HLA, IL12A, and IL12RB2 variants. N Engl J Med 360:2544-55 (2009) doi:10.1056/NEJMoa0810440
  Carey EJ et al. Primary biliary cirrhosis. Lancet 386:1565-75 (2015) doi:10.1016/S0140-6736(15)00154-3
